Pathway: L-arginine biosynthesis
Organism: Aspergillus terreus (strain NIH 2624 / FGSC A1156)

Class: Amino-acid biosynthesis

Sub-pathway: L-arginine from L-ornithine and carbamoyl phosphate
Step 1 of 3: Ornithine carbamoyltransferase, mitochondrial, gene arg1, UniProt P0C2P3, EC 2.1.3.3
  carbamoyl phosphate + L-ornithine = L-citrulline + phosphate + H(+) [RHEA:19513]
  Location: Mitochondrion matrix

Sub-pathway: L-ornithine and N-acetyl-L-glutamate from L-glutamate and N(2)-acetyl-L-ornithine (cyclic)
Step 1 of 1: Arginine biosynthesis bifunctional protein ArgJ, mitochondrial, gene ATEG_08315, UniProt Q0CDB9, EC 2.3.1.35, 2.3.1.1
  N(2)-acetyl-L-ornithine + L-glutamate = N-acetyl-L-glutamate + L-ornithine [RHEA:15349]
  L-glutamate + acetyl-CoA = N-acetyl-L-glutamate + CoA + H(+) [RHEA:24292]
  Location: Mitochondrion matrix
  Evidence for the pathway: by sequence model

Sub-pathway: N(2)-acetyl-L-ornithine from L-glutamate
Step 1 of 4: Arginine biosynthesis bifunctional protein ArgJ, mitochondrial, gene ATEG_08315, UniProt Q0CDB9, EC 2.3.1.35, 2.3.1.1
  N(2)-acetyl-L-ornithine + L-glutamate = N-acetyl-L-glutamate + L-ornithine [RHEA:15349]
  L-glutamate + acetyl-CoA = N-acetyl-L-glutamate + CoA + H(+) [RHEA:24292]
  Location: Mitochondrion matrix
  Function: Catalyzes two activities which are involved in the cyclic version of arginine biosynthesis: the synthesis of acetylglutamate from glutamate and acetyl-CoA, and of ornithine by transacetylation between acetylornithine and glutamate.
  Evidence for the pathway: by sequence model
Step 1 of 4: Amino-acid acetyltransferase, mitochondrial, gene arg2, UniProt Q0CY06, EC 2.3.1.1
  L-glutamate + acetyl-CoA = N-acetyl-L-glutamate + CoA + H(+) [RHEA:24292]
  Location: Mitochondrion
